Candidate Homo sapiens genes, from OCR of the figure and alias matching: APRT, PNP, XDH

Caption: Purine metabolism includes three steps: de novo synthesis, salvage and breakdown pathways. The de novo synthesis is a multi-step process and requires the contribution of PRPS, four amino acids, one PRPP, two folates and three ATP to synthesise an inosine monophosphate (IMP). IMP may be directly catalysed into inosine by 5′-nucleotidases (5′NT), and then purine nucleoside phosphorylase (PNP) converts inosine into hypoxanthine. HPRT catalyses the salvage synthesis of inosine monophosphate (IMP) and guanosine monophosphate (GMP) from the purine bases hypoxanthine and guanine respectively, utilising PRPP as a co-substrate. The HPRT action causes the accumulation of hypoxanthine and guanine, which are converted into uric acid by XO and xanthine dehydrogenase (XDH) in the breakdown pathway. Additionally, APRT catalyses the salvage synthesis of adenosine monophosphate (AMP) and IMP adenine, utilising PRPP as a co-substrate [].
Paper: The Molecular Aspect of Nephrolithiasis Development. Paulina Wigner, et al. Cells. 2021 Aug;10(8):1926. PMC8393760, F3
Pathway figure: Molecular Aspect of Nephrolithiasis Development
